RHO GTPases Activate ROCKs

Organism: Homo sapiens
Source: Reactome R-HSA-5627117

Part of: RHO GTPase Effectors

RHO associated, coiled-coil containing protein kinases ROCK1 and ROCK2 consist of a serine/threonine kinase domain, a coiled-coil region, a RHO-binding domain and a plekstrin homology (PH) domain interspersed with a cysteine-rich region. The PH domain inhibits the kinase activity of ROCKs by an intramolecular fold. ROCKs are activated by binding of the GTP-bound RHO GTPases RHOA, RHOB and RHOC to the RHO binding domain of ROCKs (Ishizaki et al. 1996, Leung et al. 1996), which disrupts the autoinhibitory fold. Once activated, ROCK1 and ROCK2 phosphorylate target proteins, many of which are involved in the stabilization of actin filaments and generation of actin-myosin contractile force. ROCKs phosphorylate LIM kinases LIMK1 and LIMK2, enabling LIMKs to phosphorylate cofilin, an actin depolymerizing factor, and thereby regulate the reorganization of the actin cytoskeleton (Ohashi et al. 2000, Sumi et al. 2001). ROCKs phosphorylate MRLC (myosin regulatory light chain), which stimulates the activity of non-muscle myosin II (NMM2), an actin-based motor protein involved in cell migration, polarity formation and cytokinesis (Amano et al. 1996, Riento and Ridley 2003, Watanabe et al. 2007, Amano et al. 2010). ROCKs also phosphorylate the myosin phosphatase targeting subunit (MYPT1) of MLC phosphatase, inhibiting the phosphatase activity and preventing dephosphorylation of MRLC. This pathway acts synergistically with phosphorylation of MRLC by ROCKs towards stimulation of non-muscle myosin II activity (Kimura et al. 1996, Amano et al. 2010).
References, PMID: 10652353, 8816443, 8702756, 17151359, 8662509, 8617235, 11018042, 20803696

Steps, following the curated links (steps without a link are placed after those that make their inputs):

Reaction 1: ROCK1,2 bind ROCKi
Ripasudil (Glanatec), as its hydrochloride hydrate (K-115), is a specifc Rho-associated coiled-coil containing protein kinase (ROCK) inhibitor (ROCKi) used for the treatment of glaucoma and ocular hypertension in Japan (Garnock-Jones 2014). Netarsudil is a USA-approved ROCKi used to treat glaucoma and ocular hypertenstion (Sturdivant et al. 2016, Tanna & Johnson 2018).
Reaction: ROCK1,ROCK2 + ROCKi -> ROCK1,ROCK2:ROCKi
Takes place in: cytosol
Where:
  ROCK1,ROCK2 = any of Rock1, ROCK2
  ROCKi = any of ripasudil, netarsudil
  ripasudil = ripasudil [Guide to Pharmacology:10423]
  netarsudil = netarsudil [Guide to Pharmacology:9322]
  ROCK1,ROCK2:ROCKi = complex of ROCK1,ROCK2, ROCKi
References, PMID: 25414122, 27072905, 30007591

Reaction 2: ROCK activation by RHO
ROCKs are primarily known as downstream effectors of RHO, but they can also be activated by arachidonic acid, which binds to the pleckstrin homology domain, releasing an autoinhibitory loop within ROCK and allowing catalytic activity (Araki et al. 2001). Proteolytic cleavage at the C-terminus by caspase-3 and granzyme B also activates ROCK1 and ROCK2, causing plasma membrane blebbing during apoptosis (Coleman et al. 2001, Sebbagh et al. 2005). Multiple targets of ROCK contribute to the stabilization of actin filaments and the generation of actin-myosin contractile force.
Reaction: ROCK1,ROCK2 [cytosol] + RHOA/B/C:GTP [plasma membrane] -> Activated ROCK:RhoA/B/C:GTP [plasma membrane]
Inhibitors (-): ROCK1,ROCK2:ROCKi [cytosol]
Where:
  RHOA/B/C:GTP = complex of RHOA/B/C, GTP
  RHOA/B/C = any of RhoA, RhoB, RhoC
  Activated ROCK:RhoA/B/C:GTP = complex of ROCK1,ROCK2, RHOA/B/C:GTP
References, PMID: 11294240, 11283606, 15699075, 9920927, 8816443, 12778124, 8617235
Follows, from another pathway: VAV2 is a GEF for Rho/Rac family kinases (in GPVI-mediated activation cascade); VAV3 is a GEF for Rho/Rac family kinases (in GPVI-mediated activation cascade); Activation of Rho by LARG and PDZ-RhoGEF (in Sema4D induced cell migration and growth-cone collapse); GEFs activate RhoA,B,C (in G alpha (12/13) signalling events)
Leads to: step 3, step 7, step 5

Reaction 3: Myosin regulatory light chain phosphorylation by ROCK
Nonmuscle myosin II (NMM2) is an actin-based motor protein that plays a crucial role in a variety of cellular processes, including smooth muscle contraction, cell migration, polarity formation, and cytokinesis. NMM2 consists of two myosin heavy chains encoded by MYH9, MYH10, MYH14 (NMHC-IIA, B and C) or MYH11, two copies of MYL6 essential light chain protein, and two regulatory light chains (MRLCs), MYL9 and MYL12B. Myosin II activity is stimulated by phosphorylation of MRLC. Diphosphorylation at Thr-19 and Ser-20 (commonly referred in the literature as Thr-18 and Ser-19) increases both actin-activated Mg2+ ATPase activity and the stability of myosin II filaments; monophosphorylation at Ser-20 is less effective (Ikebe and Hartshorne 1985, Ikebe et al. 1988). Kinases responsible for the phosphorylation include myosin light chain kinase (MLCK), ROCK kinase, citron kinase, myotonic dystrophy kinase-related CDC42-binding protein kinase, and Zipper-interacting protein (ZIP) kinase. ROCK activity has been shown to regulate MRLC phosphorylation by directly mono- or diphosphorylating MRLC (Amano et al., 1996, Ueda et al., 2002, Watanabe et al. 2007).
Reaction: Smooth muscle/non-muscle myosin II + ATP -> p-T19,S20-MRLC-smooth muscle/non-muscle myosin II + ADP
Takes place in: cytosol
Catalysed by: Activated ROCK:RhoA/B/C:GTP [plasma membrane], protein serine/threonine kinase activity (EC 2.7.11.-)
Where:
  Smooth muscle/non-muscle myosin II = complex of 2 Smooth muscle/non-muscle myosin 2 regulatory light chains, 2 MYL6, 2 Smooth muscle/non-muscle myosin 2 heavy chains
  Smooth muscle/non-muscle myosin 2 regulatory light chains = any of MYL9, MYL12B
  Smooth muscle/non-muscle myosin 2 heavy chains = any of MYH10, MYH14, MYH9, MYH11
  p-T19,S20-MRLC-smooth muscle/non-muscle myosin II = complex of 2 MYL6, 2 Smooth muscle/non-muscle myosin 2 heavy chains, 2 Phosphorylated smooth muscle/non-muscle myosin 2 regulatory light chains
  Phosphorylated smooth muscle/non-muscle myosin 2 regulatory light chains = any of p-T19,S20-MYL12B, p-MYL9
  p-T19,S20-MYL12B: with O-phospho-L-serine at 20, O-phospho-L-threonine at 19
  p-MYL9: with O-phospho-L-serine at 20, O-phospho-L-threonine at 19
References, PMID: 3839510, 12778124, 8702756, 17151359, 2966156, 12185584
Leads to: step 4

Reaction 4: Myosin phosphatase dephosphorylates myosin regulatory light chain
In non-muscle cells, phosphorylation of myosin II regulates actomyosin contractility. The level of myosin phosphorylation depends mainly on the balance of two enzymes, the Ca2+-dependent MLC kinase (MLCK), and myosin phosphatase (MLCP). Phosphorylation of the regulatory light chain of myosin II (MRLC) induces its interaction with actin, activating myosin ATPase and resulting in enhanced cell contractility. Myosin phosphatase decreases MRLC phosphorylation, which inhibits binding to filamentous actin and stress fibre formation (Kimura et al. 1996, Nakai et al. 1997, Katoh et al. 2001, Iwasaki et al. 2001).
Reaction: p-T19,S20-MRLC-smooth muscle/non-muscle myosin II + H2O -> Smooth muscle/non-muscle myosin II + Pi
Takes place in: cytosol
Catalysed by: Myosin phosphatase, myosin-light-chain-phosphatase activity (EC 3.1.3.53)
Inhibitors (-): p-S144,T423-PAK1 (active unit: p-S144,T423-PAK1)
Where:
  Myosin phosphatase = complex of PPP1R12B, PPP1CB, PPP1R12A
  p-S144,T423-PAK1: with O-phospho-L-serine at 144, O-phospho-L-threonine at 423
References, PMID: 11331307, 6304072, 9354661, 12778124, 8662509, 11942626
Follows, from another pathway: MYLK (MLCK) phosphorylates MRLCs of the non-muscle myosin II complex (in RHO GTPases activate PAKs); Activated CIT phosphorylates MRLCs (in RHO GTPases activate CIT)

Reaction 5: LIM kinase phosphorylation by ROCK
LIM kinases are serine protein kinases with a unique combination of two N-terminal LIM motifs, a central PDZ domain, and a C-terminal protein kinase domain. ROCK1 and ROCK2 phosphorylate and activate LIM kinases LIMK1 and LIMK2 at Thr508 and Thr505, respectively (Ohashi et al. 2000, Sumi et al. 2001). These threonine residues lay within the activation loop of the kinase domain. LIMKs phosphorylate and inactivate cofilin, an actin depolymerizing factor, resulting in stabilization of the actin cytoskeleton (Pandey et al. 2006).
Reaction: LIM Kinases + ATP -> ADP + p-LIMK
Takes place in: cytosol
Catalysed by: Activated ROCK:RhoA/B/C:GTP [plasma membrane], protein serine/threonine kinase activity (EC 2.7.11.-)
Where:
  LIM Kinases = any of LIMK1, LIMK2
  p-LIMK = any of p-T508-LIMK1, p-T505-LIMK2
  p-T508-LIMK1: with O-phospho-L-threonine at 508
  p-T505-LIMK2: with O-phospho-L-threonine at 505
References, PMID: 10652353, 12778124, 16219803, 11018042

Reaction 6: LIMK phosphorylates CFL1, inactivating it
The EPHB2-FAK pathway partially promotes dendritic spine stability through LIMK-mediated cofilin (CFL1) phosphorylation (Shi et al. 2009). CFL1 is a member of the ADF (actin-depolymerizing factor) protein family that is involved in regulating actin dynamics in the growth cone. It binds to actin in a one-to-one molar ratio, and stimulates both the severing of actin filaments and depolymerization of actin subunits from the actin filament end. Activated LIMK phosphorylates CFL1 on the conserved serine 3 residue located near the actin-binding site. After phosphorylation, CFL1 is inactive, loses its affinity for actin and dissociates from G-actin monomers. Once freed, ADP-actin monomers can exchange ADP with cytoplasmic ATP, ready for reincorporation at the barbed end of a growing filament (Gungabissoon & Bamburg 2003).
Reaction: CFL1 + ATP -> ADP + p-S3-CFL1
Takes place in: cytosol
Catalysed by: p-LIMK, protein serine/threonine kinase activity (EC 2.7.11.-)
Where:
  p-S3-CFL1: with O-phospho-L-serine at 3
References, PMID: 19553453, 12642619
Follows, from another pathway: ROCK phosphorylates LIMK1,2 (in EPHB-mediated forward signaling)

Reaction 7: Myosin phosphatase inactivation by ROCK
The activity of nonmuscle myosin II (NMM2) is suppressed by dephosphorylation of myosin regulatory light chains (MRLC), MYL9 and MYL12B, by the MLC phosphatase. The MLC phosphatase is composed of a catalytic subunit (PPP1CB) and two regulatory subunits, myosin phosphatase-targeting subunit 1 (MYPT1, PPP1R12A) and M20 (MYPT2, PPP1R12B). MYPT1 binds directly to myosin II. Myosin phosphatase is inhibited by ROCKs. ROCKs phosphorylate MYPT1 subunit of the myosin phosphatase at two inhibitory sites, Thr696 and Ser852, resulting in a decrease in MRLC phosphatase activity and an increase in phosphorylated MRLC (Kimura et al. 1996, Nakai et al. 1997, Katoh et al. 2001, Iwasaki et al. 2001), which promotes binding to filamentous actin and stress fibre formation. This effect is synergistic with the direct phosphorylation of MRLC by ROCKs.
Reaction: Myosin phosphatase + ATP -> p-T696,S852-MYPT1-Myosin Phosphatase + ADP
Takes place in: cytosol
Catalysed by: Activated ROCK:RhoA/B/C:GTP [plasma membrane], protein serine/threonine kinase activity (EC 2.7.11.-)
Where:
  p-T696,S852-MYPT1-Myosin Phosphatase = complex of PPP1R12B, PPP1CB, p-T696,S852-PPP1R12A
  p-T696,S852-PPP1R12A: with O-phospho-L-threonine at 696, O-phospho-L-serine at 852
References, PMID: 11331307, 19201893, 10579722, 9354661, 8662509, 11942626

Participating genes (19): CFL1, LIMK1, LIMK2, MYH10, MYH11, MYH14, MYH9, MYL12B, MYL6, MYL9, PAK1, PPP1CB, PPP1R12A, PPP1R12B, RHOA, RHOB, RHOC, ROCK1, ROCK2